Pathway figure: The reaction network of apoptosis-inducing signaling pathways: the hypochlorous acid- and the nitric oxide/peroxynitrite pathway
Paper: On the Anti-Cancer Effect of Cold Atmospheric Plasma and the Possible Role of Catalase-Dependent Apoptotic Pathways. Charlotta Bengtson, et al. Cells. 2020 Oct;9(10):2330. PMC7589812, Figure 1

Caption: Schematic illustration of the reaction network of apoptosis-inducing signaling pathways: the hypochlorous acid- and the nitric oxide/peroxynitrite pathway. Both pathways originate from superoxide anions and result in the formation of hydroxyl radicals, which are responsible for apoptosis-induction.
